Pathway: glycogen biosynthesis
Organism: Shewanella baltica (strain OS223)

Class: Glycan biosynthesis

Member: 1,4-alpha-glucan branching enzyme GlgB, gene glgB (Sbal223_3028), UniProt B8EAX1, EC 2.4.1.18
  Transfers a segment of a (1->4)-alpha-D-glucan chain to a primary hydroxy group in a similar glucan chain.
  Evidence for the pathway: by sequence model
Member: Glucose-1-phosphate adenylyltransferase, gene glgC (Sbal223_3024), UniProt B8EAW7, EC 2.7.7.27
  alpha-D-glucose 1-phosphate + ATP + H(+) = ADP-alpha-D-glucose + diphosphate [RHEA:12120]
  Evidence for the pathway: by sequence model
